Organism: Pelotomaculum thermopropionicum (strain DSM 13744 / JCM 10971 / SI)

Sub-pathway: L-seryl-tRNA(Sec) from L-serine and tRNA(Sec)
Step 1 of 1: Serine--tRNA ligase, gene serS (PTH_0013), UniProt A5D6D5, EC 6.1.1.11
  tRNA(Ser) + L-serine + ATP = L-seryl-tRNA(Ser) + AMP + diphosphate + H(+) [RHEA:12292]
  tRNA(Sec) + L-serine + ATP = L-seryl-tRNA(Sec) + AMP + diphosphate + H(+) [RHEA:42580]
  Location: Cytoplasm
  Evidence for the pathway: by sequence model

Pathway: selenocysteinyl-tRNA(Sec) biosynthesis (aminoacyl-trna biosynthesis) in Pelotomaculum thermopropionicum (strain DSM 13744 / JCM 10971 / SI).
